XylR regulon
Bacillus amyloliquefaciens FZB42, RegPrecise 3

Biological process: Xylose utilization
Effector: Xylose
Regulator family: ROK
Regulator locus tag: RBAM_017340
Regulog: XylR - Bacillales
Regulator type: Transcription factor
Regulation mode: repressor
Size: 5 genes in 3 operons
Method: comparative genomics reconstruction; positions are relative to the first gene's start codon

Regulated operons:
- xynP-xynB. Site: AGTTAGTTTGTTCGGTCAACAAACT at -304 (score 6.4). Genes: xynP (RBAM_017320): Putative H+-xyloside symporter; xynB (RBAM_017330): Beta-xylosidase (EC 3.2.1.37).
- xylR. Site: AGTTTGTTGCCCAAACAAACTAACT at -187 (score 6.1). Genes: xylR (RBAM_017340): Transcriptional repressor of the xylose metabolism, ROK family.
- xylA-xylB. Site: AGTTAGTTTGTTTGGGCAACAAACT at -101 (score 6.1). Genes: xylA (RBAM_017350): Xylose isomerase (EC 5.3.1.5); xylB (RBAM_017360): Xylulose kinase (EC 2.7.1.17).
